Organism: Homo sapiens

Regulation collected from pathway and interaction resources:
- ATM (Serine-protein kinase ATM) acts on [this gene product] [SPIKE; PMID 17525332]
- AR (Androgen receptor) regulates transcription of [this gene product] [HTRIdb; PMID 20610535]

Intercellular roles and location: intracellular

Target: ZNF280B
Identifier: Q86YH2
Protein name: Zinc finger protein 280B